Organism: Homo sapiens
Category: Metabolic

## Description
Bretylium is a drug that is not metabolized by the human body as determined by current research and biotransformer analysis. Bretylium passes through the liver and is then excreted from the body mainly through the kidney.

## Proteins
Solute carrier organic anion transporter family member 1B1 (SLCO1B1, Q9Y6L6)

## Compounds and other labels in the diagram
Bretylium; Liver

## References
PMID 29126136, PMID 10358072, PMID 10601278, PMID 10644574

Pathway: Bretylium Drug Metabolism (SMP0130746, PW132414)